MNXR146349: 2'-Deoxyuridine 5'-triphosphate:oxydized-thioredoxin 2'-oxidoreductase

Reaction: CTP + H(+) + Thioredoxin = dCTP + trdox + H2O
Mass and charge balanced.
EC numbers: 1.17.4.2 (ribonucleoside-triphosphate reductase (thioredoxin))

The same reaction in each source database:
- ModelSEED rxn05235 (2'-Deoxyuridine 5'-triphosphate:oxydized-thioredoxin 2'-oxidoreductase; 2'-Deoxyuridine 5'-triphosphate:oxydized-thioredoxin; 2'-oxidoreductase; R02022; Ribonucleotide reductase: CTP; anaerobic ribonucleoside-triphosphate reductase; ribonucleoside-triphosphate reductase (CTP)): CTP + trdrd = H2O + dCTP + trdox
